Relations of Homo sapiens MIRLET7D in Comparative Toxicogenomics Database, through Pathway Commons
This database curates links between chemicals and genes. Its gene-to-gene pairs are inferred by rule, often only because both genes are linked to the same chemical, so the cited papers may not show a direct effect.

MIRLET7D controls expression of IL6 [PMID 30172002].
MIRLET7D has its expression controlled by LIN28B [PMID 30172002].
MIRLET7D is affected by (S)-colchicine [PMID 35134991]; 17beta-hydroxy-5alpha-androstan-3-one [PMID 25846647]; Arsenic Trioxide [PMID 22072212]; Mercury [PMID 26252056]; N-acetylsphingosine [PMID 20145152]; acrolein [PMID 24812010]; all-trans-retinoic acid [PMID 23903816]; arsenite(3-) [PMID 22728250]; asbestos [PMID 21563230]; cisplatin [PMID 24880025, 27392435]; dehydroepiandrosterone [PMID 25969534]; formaldehyde [PMID 21147603]; hydrogen peroxide [PMID 26339600]; isoprene [PMID 31765140]; leflunomide [PMID 28988120]; paracetamol [PMID 27397436, 28545106]; paraquat [PMID 25314302, 28619522]; progesterone [PMID 30328349]; sodium arsenite [PMID 28972549, 32068019].